Organism: Rattus norvegicus
Source: PhosphoSitePlus regulatory sites

Modified sites with a known effect (1):
- T867 phosphorylation: DQNDSDCtPPKKKTR | function: intracellular localization | process: transcription, induced | note: disrrupts nuclear localization | PMID 26868487

Protein: Zeb1 (zinc finger E-box binding homeobox 1)
Protein type: C2H2-type zinc finger protein; DNA-binding; Motility/polarity/chemotaxis; Transcription, coactivator/corepressor
UniProt: Q62947
